Polar auxin transport
Organism: Arabidopsis thaliana. WikiPathways WP2941.
Classified as: hormone signaling pathway; transport pathway

Polar auxin transport pathway of Arabidopsis. Even though we have shown a representative diagram of influx and efflux proteins on different but adjacent cells, the auxin influx and efflux transport proteins when present in the same cell, are often located in the plasma membrane of cell's opposite side or on the sides (left/right). All the different paralogs of influx and efflux proteins may not be present in the same cell. Often their expression and localization is tissue, cell, organ and development stage specific. This helps in directing the flow of auxin towards 'auxin maxima' sites in plant organs and cells as needed. In some cases auxin can permeate through the plasma membrane.

The Arabidopsis gene products PIN5, PIN6 and PIN8 were removed from the pathway since they are known to be involved in intracellular auxin transport rather than the intercellular auxin transport.

Interactions (the order is not curated; it follows the arrows of the diagram):
1. H⁺ [CELL] -> H+ ATPase [CELL]
2. H+ ATPase [CELL] -> H⁺ [CELL]
3. indole-3-acetate [CELL] -> PIN1 [CELL]
4. indole-3-acetate [CELL] -> PIN2 (EIR1) [CELL]
5. indole-3-acetate [CELL] -> PIN3 (PIN7) [CELL]
6. indole-3-acetate [CELL] -> PIN4 (PIN8) [CELL]
7. indole-3-acetate [CELL] -> PIN7 (PIN3) [CELL]
8. PIN1 [CELL] -> indole-3-acetate [CELL]
9. indole-3-acetate [CELL] -> indole-3-acetic acid [CELL] (also taking part, side not shown in the drawing: H⁺ [CELL])
10. indole-3-acetate [CELL] -> indole-3-acetate [CELL]
11. indole-3-acetic acid [CELL] -> indole-3-acetic acid [CELL]
12. indole-3-acetic acid [CELL] -> indole-3-acetate [CELL] + H⁺ [CELL]
13. indole-3-acetate [CELL] -> AUX1 [CELL]
14. indole-3-acetate [CELL] -> LAX1 [CELL]
15. indole-3-acetate [CELL] -> LAX3 [CELL]
16. indole-3-acetate [CELL] -> LAX2 [CELL]
17. AUX1 [CELL] -> indole-3-acetate [CELL]
18. AUX1 [CELL] -> (H⁺)x2 [CELL]
19. LAX1 [CELL] -> indole-3-acetate [CELL]
20. LAX1 [CELL] -> (H⁺)x2 [CELL]
21. LAX3 [CELL] -> indole-3-acetate [CELL]
22. LAX3 [CELL] -> (H⁺)x2 [CELL]
23. LAX2 [CELL] -> indole-3-acetate [CELL]
24. LAX2 [CELL] -> (H⁺)x2 [CELL]
25. PIN2 (EIR1) [CELL] -> indole-3-acetate [CELL]
26. PIN3 (PIN7) [CELL] -> indole-3-acetate [CELL]
27. PIN4 (PIN8) [CELL] -> indole-3-acetate [CELL]
28. PIN7 (PIN3) [CELL] -> indole-3-acetate [CELL]
29. (H⁺)x2 [CELL] -> AUX1 [CELL]
30. (H⁺)x2 [CELL] -> LAX1 [CELL]
31. (H⁺)x2 [CELL] -> LAX3 [CELL]
32. (H⁺)x2 [CELL] -> LAX2 [CELL]

Also drawn, without a connecting line: H⁺ [CELL]

Genes and proteins (9): PIN7, EIR1, PIN8, PIN1, PIN3, LAX1, LAX3, LAX2, AUX1

Metabolites: H⁺, indole-3-acetic acid, indole-3-acetate, (H⁺)x2

Diagram labels: Plasma membrane; CELL; PIN Auxin Efflux transporters; pH = 7.0; pH = 5.0; Cytosol; Cell wall
Notes on components:
- H+ ATPase: Plasma mambrane H+ ATPase
- PIN3 (PIN7): Auxin efflux carrier family protein
- H⁺: Synonym: proton
- indole-3-acetate: Synonym: IAA(-) ion
- PIN2 (EIR1): Auxin efflux carrier family protein
- PIN4 (PIN8): Auxin efflux carrier family protein
- PIN1: Auxin efflux carrier family protein
- PIN7 (PIN3): Auxin efflux carrier family protein
- LAX1: Auxin influx transporter
- LAX3: Auxin influx transporter
- LAX2: Auxin influx transporter
- (H⁺)x2: Synonym: proton
- AUX1: Auxin influx transporter
Literature for components:
- PIN2 (EIR1): PMID 9843496
- AUX1: PMID 16677815, 17084699
References:
- Müller A et al. (1998) AtPIN2 defines a locus of Arabidopsis for root gravitropism control. EMBO J. PMID 9843496
- Mravec J et al. (2009) Subcellular homeostasis of phytohormone auxin is mediated by the ER-localized PIN5 transporter. Nature. PMID 19506555
- Ding Z et al. (2012) ER-localized auxin transporter PIN8 regulates auxin homeostasis and male gametophyte development in Arabidopsis. Nat Commun. PMID 22760640
- Belin C et al. (2009) Abscisic acid represses growth of the Arabidopsis embryonic axis after germination by enhancing auxin signaling. Plant Cell. PMID 19666738
- Liu C et al. (1993) Auxin Polar Transport Is Essential for the Establishment of Bilateral Symmetry during Early Plant Embryogenesis. Plant Cell. PMID 12271078
- Yang Y et al. (2006) High-affinity auxin transport by the AUX1 influx carrier protein. Curr Biol. PMID 16677815
- (2013) Patterning of leaf vein networks by convergent auxin transport pathways PLoS Genet. PMID 23437008
- Okada K et al. (1991) Requirement of the Auxin Polar Transport System in Early Stages of Arabidopsis Floral Bud Formation. Plant Cell. PMID 12324609
- Bennett T (2015) PIN proteins and the evolution of plant development. Trends Plant Sci. PMID 26051227
- de Jong M et al. (2014) Auxin and strigolactone signaling are required for modulation of Arabidopsis shoot branching by nitrogen supply. Plant Physiol. PMID 25059707
- Kleine-Vehn J et al. (2006) Subcellular trafficking of the Arabidopsis auxin influx carrier AUX1 uses a novel pathway distinct from PIN1. Plant Cell. PMID 17114355
- Fischer U et al. (2006) Vectorial information for Arabidopsis planar polarity is mediated by combined AUX1, EIN2, and GNOM activity. Curr Biol. PMID 17084699
- Bender RL et al. (2013) PIN6 is required for nectary auxin response and short stamen development. Plant J. PMID 23551385